(Gal)2(GalNAc)1(GlcA)1(Xyl)1(Ser)1 (cpd21609) in ModelSEED biochemistry

KEGG G00158

Formed in:
- UDP-N-acetyl-D-galactosamine + (Gal)2(GlcA)1(Xyl)1(Ser)1 <=> UDP + (Gal)2(GalNAc)1(GlcA)1(Xyl)1(Ser)1 (rxn39538)
Consumed in:
- UDPglucuronate + (Gal)2(GalNAc)1(GlcA)1(Xyl)1(Ser)1 <=> UDP + (Gal)2(GalNAc)1(GlcA)2(Xyl)1(Ser)1 (rxn39540)